Compound: (1R)-Glutathionyl-(2R)-hydroxy-1,2-dihydronaphthalene
KEGG compound C14793

[Properties]
- Formula: C20H25N3O7S
- Exact mass: 451.1413
- Mol weight: 451.50

[Reactions]
- (1S,2R)-Naphthalene 1,2-oxide + Glutathione <=> (1R)-Glutathionyl-(2R)-hydroxy-1,2-dihydronaphthalene (R07003, EC 2.5.1.18)
- (1R)-Glutathionyl-(2R)-hydroxy-1,2-dihydronaphthalene <=> (1R)-N-Acetyl-L-cysteinyl-(2R)-hydroxy-1,2-dihydronaphthalene (R07006)
- (1R)-Glutathionyl-(2R)-hydroxy-1,2-dihydronaphthalene <=> (1R,2R)-3-[(1,2-Dihydro-2-hydroxy-1-naphthalenyl)thio]-2-oxopropanoic acid (R07007)

[Pathways]
- Metabolism of xenobiotics by cytochrome P450 (map00980)

[Cross-references]
- PubChem: 17395791
- ChEBI: 33993
- NIKKAJI: J2.789.363E
